# PTN
Type: protein
Organism: Homo sapiens
Identifier: P21246
Protein name: Pleiotrophin

Curated causal relations that act on it:
- NME1 (Nucleoside diphosphate kinase A) represses the expression of PTN by transcriptional regulation (indirect).
  Evidence (PMID 17671192; Homo sapiens, MDA-MB-435 cell): To elucidate the molecular mechanism of Nm23-H1 motility suppression, expression microarray analysis of an MDA-MB-435 cancer cell line overexpressing wild-type Nm23-H1 was done and cross-compared with expression profiles from lines expressing the P96S and S120G mutants. Nine genes, MET, PTN, SMO, FZD1, L1CAM, MMP2, NETO2, CTGF, and EDG2, were down-regulated by wild-type but not by mutant Nm23-H1 expression.